INSIG2, insulin induced gene 2 (Homo sapiens)

Lipid-related gene in the LIPID MAPS Proteome Database (LMP006751). Gene ID 51141. UniProt Q9Y5U4.

Synonyms: -
Map Location: 2q14.2
Summary: The protein encoded by this gene is highly similar to the protein product encoded by gene INSIG1. Both INSIG1 protein and this protein are endoplasmic reticulum proteins that block the processing of sterol regulatory element binding proteins (SREBPs) by binding to SREBP cleavage-activating protein (SCAP), and thus prevent SCAP from escorting SREBPs to the Golgi. [provided by RefSeq, Jul 2008]
Function: Mediates feedback control of cholesterol synthesis by controlling SCAP and HMGCR. Functions by blocking the processing of sterol regulatory element-binding proteins (SREBPs). Capable of retaining the SCAP-SREBF2 complex in the ER thus preventing it from escorting SREBPs to the Golgi. Seems to regulate the ubiquitin-mediated proteasomal degradation of HMGCR.
Similarity: Belongs to the INSIG family.
Subcellular Location: Endoplasmic reticulum membrane ; Multi-pass membrane protein .
Subunit: Binds to the SCAP-SREBF2 complex only in the presence of sterols. Interacts with RNF139. {ECO
Reactome pathways: Metabolism; Metabolism of lipids and lipoproteins; Regulation of cholesterol biosynthesis by SREBP (SREBF)
GO process: cholesterol biosynthetic process (IEA); cranial suture morphogenesis (IEA); inner ear morphogenesis (IEA); middle ear morphogenesis (IEA); negative regulation of fatty acid biosynthetic process (IEA); negative regulation of steroid biosynthetic process (IEA); palate development (IEA); response to fatty acid (IEA); response to insulin (IEA); small molecule metabolic process (TAS); SREBP signaling pathway (IDA); triglyceride metabolic process (IEA)
GO component: endoplasmic reticulum membrane (TAS); SREBP-SCAP-Insig complex (IDA)
Domains: Insulin-induced protein family